cystathionine beta-synthase (EC 4.2.1.22): catalytic mechanism

Mammalian cystathionine beta-synthase (CBS) is a heme protein that catalyses the conversion of L-serine and L-homocysteine (L-Hcys) to give cystathionine in the first step in the transulfuration pathway. CBS is a member of the beta-family (Fold-type II) of pyridoxal 5'-phosphate (PLP) enzymes. These catalyse PLP-dependent, beta-replacement reactions in which the electronegative substituent in the beta-position of the amino acid substrate (in the case of CBS, the -OH group of L-Ser), is replaced by a sulphur-containing nucleophile (L-Hcys thiol group). Human CBS (hCBS) has three domains - the N-terminal domain where heme, which is not essential for catalysis and the function of which is still uncertain, is bound; the core catalytic dimeric domain where PLP is bound; and the C-terminal domain where the allosteric activator of the enzyme, S-adenosyl-L-methionine (AdoMet), is bound.
Reference protein: Cystathionine beta-synthase, CBS (P35520) of Homo sapiens (Human)
Reaction: L-serine zwitterion (CHEBI:33384) + L-homocysteine zwitterion (CHEBI:58199) => L-cystathionine dizwitterion (CHEBI:58161) + water (CHEBI:15377)

Mechanism proposal 1 (rating 3 of 3): On addition of the first substrate, L-Ser, a transaldimination reaction takes place. The internal aldimine, formed by PLP bound to the enzyme via the amino acid residue Lys119, is converted into an external aldimine by replacing Lys with L-Ser. Following the binding of the second substrate, L-Hcys, to the enzyme the alpha-proton and beta-hydroxide of the external aldimine are abstracted and eliminated to form water and the alpha-aminoacrylate intermediate. The aminoacrylate intermediate undergoes nucleophilic addition by the thiolate of L-Hcys to form a quinonoid intermediate. A second transaldimination occurs where the resting enzyme is regenerated and the product (cystathionine) is released.
Step 1. The nitrogen of the substrate serine performs a nucleophillic attack upon the aldimine bond forming a tetrahedral intermediate.
Step 2. Lys119 is eliminated and a new aldimine bond is formed between the serine and PLP.
Step 3. Lys119 accepts a proton from the serine alpha carbon this leads to water being eliminated from the beta carbon forming an aminoacrylate intermediate.
Step 4. The thiol group of the cysteine performs a nucleophilic attack on the C=C bond of the aminoacrylate forming a quinonoid intermediate, with Lys119 acting as a proton relay.
Step 5. Lys119 performs a nucleophilic attack on the aldimine bond in a second transaldimination reaction.
Step 6. The product is eliminated from PLP, regenerating the enzyme in its native state.
Chemical components: bimolecular nucleophilic addition, intermediate terminated, native state of cofactor regenerated, bimolecular elimination, native state of enzyme regenerated, overall product formed, proton relay, overall reactant used, schiff base formed, intermediate formation, proton transfer, intramolecular elimination
References: Human Cystathionine β-Synthase Is a Heme Sensor Protein. Evidence That the Redox Sensor Is Heme and Not the Vicinal Cysteines in the CXXC Motif Seen in the Crystal Structure of the Truncated Enzyme†,⊥ (PMID:12173932); Crystal Structures of Cystathionine β-Synthase from Saccharomyces cerevisiae: One Enzymatic Step at a Time. (PMID:29630349)

Catalytic residues:
- Lys119 (Lys119 in PDB 1m54 chain A, CATH 3.40.50.1100): covalently attached, electron pair acceptor, electron pair donor, nucleofuge, nucleophile, proton acceptor, proton donor, proton relay
